N-acetyl-S-(2-succino)-L-cysteine (cpd38568) in ModelSEED biochemistry

formula C9H10NO7S, charge -3; SMILES CC(=O)N[C@@H](CSC(CC(=O)[O-])C(=O)[O-])C(=O)[O-]; InChIKey VWRYIVZHCHQFKJ-ZBHICJROSA-K

Synonyms: N-acetyl-S-(2-succinyl)-L-cysteine

MetaCyc CPD8J2-28; ChEBI 144658

Formed in:
- Acetyl-CoA + S-(2-succino)-L-cysteine <=> CoA + H+ + N-acetyl-S-(2-succino)-L-cysteine (rxn55055)
Consumed in:
- NADH + O2 + H+ + N-acetyl-S-(2-succino)-L-cysteine => H2O + NAD + Oxaloacetate + Acetylcysteine (rxn57515)